Reaction: CMP-3-deoxy-D-manno-oct-2-ulosonate:lipid IVA 3-deoxy-D-manno-oct-2-ulosonate transferase
KEGG reaction R04658

Equation
2,3,2'3'-Tetrakis(3-hydroxytetradecanoyl)-D-glucosaminyl-1,6-beta-D-glucosamine 1,4'-bisphosphate + CMP-3-deoxy-D-manno-octulosonate <=> 3-Deoxy-D-manno-octulosonyl-lipid IV(A) + CMP

Compounds
CMP (C00055, C9H14N3O8P)
CMP-3-deoxy-D-manno-octulosonate (C04121, C17H26N3O15P)
2,3,2'3'-Tetrakis(3-hydroxytetradecanoyl)-D-glucosaminyl-1,6-beta-D-glucosamine 1,4'-bisphosphate (C04919, C68H130N2O23P2)
3-Deoxy-D-manno-octulosonyl-lipid IV(A) (C06024, C76H142N2O30P2)

Substrate-product pairs
CMP / CMP-3-deoxy-D-manno-octulosonate (RC00009)
2,3,2'3'-Tetrakis(3-hydroxytetradecanoyl)-D-glucosaminyl-1,6-beta-D-glucosamine 1,4'-bisphosphate / 3-Deoxy-D-manno-octulosonyl-lipid IV(A) (RC00247)

Pathways
Lipopolysaccharide biosynthesis (map00540)
Metabolic pathways (map01100)

Modules
KDO2-lipid A biosynthesis, Raetz pathway, LpxL-LpxM type (M00060)

Enzymes
lipid IVA 3-deoxy-D-manno-octulosonic acid transferase (EC 2.4.99.12)

Orthologs
3-deoxy-D-manno-octulosonic-acid transferase (kdtA, waaA, K02527): Arabidopsis KDTA; E. coli waaA

Cross-references
RHEA: 28069
